# NSMCE3
Organism: Homo sapiens

Complexes listed under this subunit:
HT_SC_Cluster381: MAGEB17, MAGEB2, MAGEB3, MAGEA1, MAGEA2, MAGEA3, MAGEA4, MAGEA8, MAGEA9, MAGEA10, MAGEA11, MAGEA12, MAGEB1, SMC5, MAGEB6, MAGEE2, MAGEB10, MAGEB18, NSMCE3, NDN, MAGEH1, MAGEF1, MAGEC2, MAGED1 [Compleat]